Network: TSC1/2-mTORC1 signaling pathway
KEGG network element N01575, Homo sapiens
Type: Reference

Definition
(TSC1/2+TBC1D7) -| RHEB -> mTORC1

Steps
1. (TSC1/2+TBC1D7) (TSC1+TSC2+TBC1D7) inhibits RHEB.
2. RHEB activates mTORC1 (MTOR+RPTOR+AKT1S1+DEPTOR+MLST8+TELO2+TTI1).

Genes
TSC1; TSC complex subunit 1 (GeneID 7248)
TSC2; TSC complex subunit 2 (GeneID 7249)
TBC1D7; TBC1 domain family member 7 (GeneID 51256)
RHEB; Ras homolog, mTORC1 binding (GeneID 6009)
MTOR; mechanistic target of rapamycin kinase (GeneID 2475)
RPTOR; regulatory associated protein of MTOR complex 1 (GeneID 57521)
AKT1S1; AKT1 substrate 1 (GeneID 84335)
DEPTOR; DEP domain containing MTOR interacting protein (GeneID 64798)
MLST8; MTOR associated protein, LST8 homolog (GeneID 64223)
TELO2; telomere maintenance 2 (GeneID 9894)
TTI1; TELO2 interacting protein 1 (GeneID 9675)

Network maps
mTOR signaling (nt06522)

Pathways
mTOR signaling pathway (hsa04150)

References
Laplante M and Sabatini DM. mTOR signaling at a glance. J Cell Sci 122:3589-94 (2009) doi:10.1242/jcs.051011
Kennedy BK and Lamming DW. The Mechanistic Target of Rapamycin: The Grand ConducTOR of Metabolism and Aging. Cell Metab 23:990-1003 (2016) doi:10.1016/j.cmet.2016.05.009
Caron A et al. The Roles of mTOR Complexes in Lipid Metabolism. Annu Rev Nutr 35:321-48 (2015) doi:10.1146/annurev-nutr-071714-034355
